CDK9
Type: protein
Organism: Homo sapiens
Identifier: P50750
Protein name: Cyclin-dependent kinase 9

Curated causal relations that act on it:
PP1 (protein family: PPP1CC, PPP1CA, PPP1CB) up-regulates CDK9 by dephosphorylation at Ser175 (FGLARAFsLAKNSQP).
  Evidence (PMID 21533037; Homo sapiens): Protein phosphatase-1 activates cdk9 by dephosphorylating ser175

PPP1CC (Serine/threonine-protein phosphatase PP1-gamma catalytic subunit) up-regulates CDK9 by dephosphorylation at Thr186 (NSQPNRYtNRVVTLW), Ser175 (FGLARAFsLAKNSQP).
  Evidence (PMID 21533037; Homo sapiens): Pp1 is an activator of cdk9. Pp1 dephosphorylates cdk9 thr186.
  Evidence (PMID 21533037; Homo sapiens): Protein phosphatase-1 activates cdk9 by dephosphorylating ser175

ALK (ALK tyrosine kinase receptor) up-regulates the activity of CDK9 by phosphorylation at Tyr19 (FCDEVSKyEKLAKIG).
  Evidence (PMID 36253486; in vitro): We report that anaplastic lymphoma kinase (ALK) directly phosphorylates CDK9 at tyrosine-19 to promote homologous recombination (HR) repair and PARP inhibitor resistance. Phospho-CDK9-Tyr19 increases its kinase activity and nuclear localization to stabilize positive transcriptional elongation factor b and activate polymerase II-dependent transcription of HR-repair genes.

CDK7 (Cyclin-dependent kinase 7) up-regulates the activity of CDK9 by phosphorylation at Thr186 (NSQPNRYtNRVVTLW).
  Evidence (PMID 23064645; Homo sapiens): Cdk7 activates Cdk9 in vitro . Cdk7 phosphorylates wild-type Cdk9 on Thr186, resulting in increased activity towards a recombinant GST-Spt5 substrate.

4-(2,6-dichlorobenzamido)-N-(piperidin-4-yl)-pyrazole-3-carboxamide (chemical) down-regulates the activity of CDK9 by chemical inhibition.
  Evidence (PMID 29901072; in vitro): AT7519, a pyrazole 3-carboxyamide compound, was developed by Astex and acts as an inhibitor of CDK1, CDK2, CDK4, CDK6 and CDK9.

4-(2-methyl-3-propan-2-yl-4-imidazolyl)-N-(4-methylsulfonylphenyl)-2-pyrimidinamine (chemical) down-regulates CDK9 by chemical inhibition.
  Evidence (Other; Homo sapiens; Selleck)

Dinaciclib (chemical) down-regulates CDK9 by chemical inhibition.
  Evidence (Other; Homo sapiens; Selleck)

N-(5-{[(5-tert-butyl-1,3-oxazol-2-yl)methyl]sulfanyl}-1,3-thiazol-2-yl)piperidine-4-carboxamide (chemical) down-regulates CDK9 by chemical inhibition.
  Evidence (Other; Homo sapiens; Selleck)

N-[6,6-dimethyl-5-[(1-methyl-4-piperidinyl)-oxomethyl]-1,4-dihydropyrrolo[3,4-c]pyrazol-3-yl]-3-methylbutanamide (chemical) down-regulates CDK9 by chemical inhibition.
  Evidence (Other; Homo sapiens; Selleck)

PHA-767491 (chemical) down-regulates CDK9 by chemical inhibition.
  Evidence (Other; Homo sapiens; Selleck)

alvocidib (chemical) down-regulates CDK9 by chemical inhibition.
  Evidence (Other; Homo sapiens; Selleck)

alvocidib hydrochloride (chemical) down-regulates CDK9 by chemical inhibition.
  Evidence (Other; Homo sapiens; Selleck)

PPM1A (Protein phosphatase 1A) down-regulates the activity of CDK9 by dephosphorylation at Thr186 (NSQPNRYtNRVVTLW).
  Evidence (PMID 18829461; Homo sapiens): Taken together, our data indicate that PPM1A and to some extent PPM1B are important negative regulators of P-TEFb function

SCF-SKP2 (complex: SKP1, SKP2, CUL1) destabilizes CDK9 by polyubiquitination.
  Evidence (PMID 11689688; Homo sapiens, HEK-293 cell): Here we report that CDK9 is ubiquitinated and degraded by the proteasome whereas cyclin T1 is stable. SCF(SKP2) was recruited to CDK9/cyclin T1 via cyclin T1 in an interaction requiring its PEST domain. CDK9 ubiquitination was modulated by cyclin T1 and p45(SKP2).

PPM1B (Protein phosphatase 1B) acts, with unknown effect, on CDK9 by dephosphorylation at Thr186 (NSQPNRYtNRVVTLW).
  Evidence (PMID 18829461; Homo sapiens): Taken together, our data indicate that PPM1A and to some extent PPM1B are important negative regulators of P-TEFb function